phosphoribosylaminoimidazolecarboxamide formyltransferase
Rhea reaction RHEA:22192 (part 2 of 2)

- Listeria monocytogenes serotype 4b (strain CLIP80459): purH, Bifunctional purine biosynthesis protein PurH (C1KW64; by sequence model)
- Listeria monocytogenes serotype 4b (strain F2365): purH, Bifunctional purine biosynthesis protein PurH (Q71YQ3; by sequence model)
- Listeria monocytogenes serovar 1/2a (strain ATCC BAA-679 / EGD-e): purH, Bifunctional purine biosynthesis protein PurH (Q8Y6C5; by sequence model)
- Listeria welshimeri serovar 6b (strain ATCC 35897 / DSM 20650 / CCUG 15529 / CIP 8149 / NCTC 11857 / SLCC 5334 / V8): purH, Bifunctional purine biosynthesis protein PurH (A0AJL9; by sequence model)
- Lysinibacillus sphaericus (strain C3-41): purH, Bifunctional purine biosynthesis protein PurH (B1HTV8; by sequence model)
- Macrococcoides caseolyticum (strain JCSC5402) (Macrococcus caseolyticus): purH, Bifunctional purine biosynthesis protein PurH (B9EAZ2; by sequence model)
- Magnetococcus marinus (strain ATCC BAA-1437 / JCM 17883 / MC-1): purH, Bifunctional purine biosynthesis protein PurH (A0LDB0; by sequence model)
- Mesorhizobium japonicum (strain LMG 29417 / CECT 9101 / MAFF 303099) (Mesorhizobium loti (strain MAFF 303099)): purH, Bifunctional purine biosynthesis protein PurH (Q98ES7; by sequence model)
- Methylobacillus flagellatus (strain ATCC 51484 / DSM 6875 / VKM B-1610 / KT): purH, Bifunctional purine biosynthesis protein PurH (Q1H4G7; by sequence model)
- Microcystis aeruginosa (strain NIES-843 / IAM M-2473): purH, Bifunctional purine biosynthesis protein PurH (B0JL55; by sequence model)
- Moorella thermoacetica (strain ATCC 39073 / JCM 9320): purH, Bifunctional purine biosynthesis protein PurH (Q2RGU9; by sequence model)
- Mycobacterium bovis (strain ATCC BAA-935 / AF2122/97): purH, Bifunctional purine biosynthesis protein PurH (P67542; by sequence model)
- Mycobacterium bovis (strain BCG / Pasteur 1173P2): purH, Bifunctional purine biosynthesis protein PurH (A1KH91; by sequence model)
- Mycobacterium bovis (strain BCG / Tokyo 172 / ATCC 35737 / TMC 1019): purH, Bifunctional purine biosynthesis protein PurH (C1ALU3; by sequence model)
- Mycobacterium leprae (strain Br4923): purH, Bifunctional purine biosynthesis protein PurH (B8ZU05; by sequence model)
- Mycobacterium leprae (strain TN): purH, Bifunctional purine biosynthesis protein PurH (Q9Z5H5; by sequence model)
- Mycobacterium marinum (strain ATCC BAA-535 / M): purH, Bifunctional purine biosynthesis protein PurH (B2HEC3; by sequence model)
- Mycobacterium sp. (strain JLS): purH, Bifunctional purine biosynthesis protein PurH (A3Q5N7; by sequence model)
- Mycobacterium sp. (strain KMS): purH, Bifunctional purine biosynthesis protein PurH (A1UL88; by sequence model)
- Mycobacterium sp. (strain MCS): purH, Bifunctional purine biosynthesis protein PurH (Q1B3W0; by sequence model)
- Mycobacterium tuberculosis (strain ATCC 25177 / H37Ra): purH, Bifunctional purine biosynthesis protein PurH (A5U0Z7; by sequence model)
- Mycobacterium tuberculosis (strain ATCC 25618 / H37Rv): purH, Bifunctional purine biosynthesis protein PurH (P9WHM7; by sequence model)
- Mycobacterium tuberculosis (strain CDC 1551 / Oshkosh): purH, Bifunctional purine biosynthesis protein PurH (P9WHM6; by sequence model)
- Mycobacterium ulcerans (strain Agy99): purH, Bifunctional purine biosynthesis protein PurH (A0PWC5; by sequence model)
- Mycolicibacterium paratuberculosis (strain ATCC BAA-968 / K-10) (Mycobacterium paratuberculosis): purH, Bifunctional purine biosynthesis protein PurH (Q9RAJ5; by sequence model)
- Myxococcus xanthus (strain DK1622): purH, Bifunctional purine biosynthesis protein PurH (Q1D898; by sequence model)
- Natranaerobius thermophilus (strain ATCC BAA-1301 / DSM 18059 / JW/NM-WN-LF): purH, Bifunctional purine biosynthesis protein PurH (B2A5W1; by sequence model)
- Neisseria gonorrhoeae (strain ATCC 700825 / FA 1090): purH, Bifunctional purine biosynthesis protein PurH (Q5F6T1; by sequence model)
- Neisseria gonorrhoeae (strain NCCP11945): purH, Bifunctional purine biosynthesis protein PurH (B4RP71; by sequence model)
- Neisseria meningitidis serogroup A / serotype 4A (strain DSM 15465 / Z2491): purH, Bifunctional purine biosynthesis protein PurH (Q9JUQ8; by sequence model)
- Neisseria meningitidis serogroup B (strain ATCC BAA-335 / MC58): purH, Bifunctional purine biosynthesis protein PurH (Q9JZM7; by sequence model)
- Neisseria meningitidis serogroup C (strain 053442): purH, Bifunctional purine biosynthesis protein PurH (A9M4I2; by sequence model)
- Neisseria meningitidis serogroup C / serotype 2a (strain ATCC 700532 / DSM 15464 / FAM18): purH, Bifunctional purine biosynthesis protein PurH (A1KTP9; by sequence model)
- Nitrosococcus oceani (strain ATCC 19707 / BCRC 17464 / JCM 30415 / NCIMB 11848 / C-107): purH, Bifunctional purine biosynthesis protein PurH (Q3JC90; by sequence model)
- Nocardioides sp. (strain ATCC BAA-499 / JS614): purH, Bifunctional purine biosynthesis protein PurH (A1SMP8; by sequence model)
- Nostoc punctiforme (strain ATCC 29133 / PCC 73102): purH, Bifunctional purine biosynthesis protein PurH (B2IX54; by sequence model)
- Nostoc sp. (strain PCC 7120 / SAG 25.82 / UTEX 2576): purH, Bifunctional purine biosynthesis protein PurH (Q8YSJ2; by sequence model)
- Oceanobacillus iheyensis (strain DSM 14371 / CIP 107618 / JCM 11309 / KCTC 3954 / HTE831): purH, Bifunctional purine biosynthesis protein PurH (Q8CXK7; by sequence model)
- Oenococcus oeni (strain ATCC BAA-331 / PSU-1): purH, Bifunctional purine biosynthesis protein PurH (Q04EU6; by sequence model)
- Paraburkholderia phymatum (strain DSM 17167 / CIP 108236 / LMG 21445 / STM815) (Burkholderia phymatum): purH, Bifunctional purine biosynthesis protein PurH (B2JGU1; by sequence model)
- Paraburkholderia phytofirmans (strain DSM 17436 / LMG 22146 / PsJN) (Burkholderia phytofirmans): purH, Bifunctional purine biosynthesis protein PurH (B2SYJ7; by sequence model)
- Paraburkholderia xenovorans (strain LB400): purH, Bifunctional purine biosynthesis protein PurH (Q13UC4; by sequence model)
- Paracoccus denitrificans (strain Pd 1222): purH, Bifunctional purine biosynthesis protein PurH (A1B5K8; by sequence model)
- Parasynechococcus marenigrum (strain WH8102): purH, Bifunctional purine biosynthesis protein PurH (Q7TTX6; by sequence model)
- Parvibaculum lavamentivorans (strain DS-1 / DSM 13023 / NCIMB 13966): purH, Bifunctional purine biosynthesis protein PurH (A7HSQ6; by sequence model)
- Pasteurella multocida (strain Pm70): purH, Bifunctional purine biosynthesis protein PurH (P57828; by sequence model)
- Pectobacterium atrosepticum (strain SCRI 1043 / ATCC BAA-672) (Erwinia carotovora subsp. atroseptica): purH, Bifunctional purine biosynthesis protein PurH (Q6DAL2; by sequence model)
- Pectobacterium carotovorum subsp. carotovorum (strain PC1): purH, Bifunctional purine biosynthesis protein PurH (C6DHT5; by sequence model)
- Pediococcus pentosaceus (strain ATCC 25745 / CCUG 21536 / LMG 10740 / 183-1w): purH, Bifunctional purine biosynthesis protein PurH (Q03E83; by sequence model)
- Pelobacter propionicus (strain DSM 2379 / NBRC 103807 / OttBd1): purH, Bifunctional purine biosynthesis protein PurH (A1AS76; by sequence model)
- Pelodictyon phaeoclathratiforme (strain DSM 5477 / BU-1): purH, Bifunctional purine biosynthesis protein PurH (B4SDT6; by sequence model)
- Persephonella marina (strain DSM 14350 / EX-H1): purH, Bifunctional purine biosynthesis protein PurH (C0QRH2; by sequence model)
- Petrotoga mobilis (strain DSM 10674 / SJ95): purH, Bifunctional purine biosynthesis protein PurH (A9BIX9; by sequence model)
- Photorhabdus laumondii subsp. laumondii (strain DSM 15139 / CIP 105565 / TT01) (Photorhabdus luminescens subsp. laumondii): purH, Bifunctional purine biosynthesis protein PurH (Q7N954; by sequence model)
- Polynucleobacter asymbioticus (strain DSM 18221 / CIP 109841 / QLW-P1DMWA-1) (Polynucleobacter necessarius subsp. asymbioticus): purH, Bifunctional purine biosynthesis protein PurH (A4T025; by sequence model)
- Polynucleobacter necessarius subsp. necessarius (strain STIR1): purH, Bifunctional purine biosynthesis protein PurH (B1XS23; by sequence model)
- Pongo abelii (Sumatran orangutan) (Pongo pygmaeus abelii): ATIC, Bifunctional purine biosynthesis protein ATIC (Q5R5C2; physiological direction left-to-right; by similarity)
- Prochlorococcus marinus (strain AS9601): purH, Bifunctional purine biosynthesis protein PurH (A2BP65; by sequence model)
- Prochlorococcus marinus (strain MIT 9211): purH, Bifunctional purine biosynthesis protein PurH (A9BDN8; by sequence model)
- Prochlorococcus marinus (strain MIT 9215): purH, Bifunctional purine biosynthesis protein PurH (A8G2S6; by sequence model)
- Prochlorococcus marinus (strain MIT 9301): purH, Bifunctional purine biosynthesis protein PurH (A3PAY7; by sequence model)
- Prochlorococcus marinus (strain MIT 9303): purH, Bifunctional purine biosynthesis protein PurH (A2CCK6; by sequence model)
- Prochlorococcus marinus (strain MIT 9312): purH, Bifunctional purine biosynthesis protein PurH (Q31CR6; by sequence model)
- Prochlorococcus marinus (strain MIT 9313): purH, Bifunctional purine biosynthesis protein PurH (Q7TUM7; by sequence model)
- Prochlorococcus marinus (strain MIT 9515): purH, Bifunctional purine biosynthesis protein PurH (A2BUP7; by sequence model)
- Prochlorococcus marinus (strain NATL1A): purH, Bifunctional purine biosynthesis protein PurH (A2C098; by sequence model)
- Prochlorococcus marinus (strain NATL2A): purH, Bifunctional purine biosynthesis protein PurH (Q46HA8; by sequence model)
- Prochlorococcus marinus (strain SARG / CCMP1375 / SS120): purH, Bifunctional purine biosynthesis protein PurH (Q7VDS0; by sequence model)
- Prochlorococcus marinus subsp. pastoris (strain CCMP1986 / NIES-2087 / MED4): purH, Bifunctional purine biosynthesis protein PurH (Q7TUG1; by sequence model)
- Prosthecochloris aestuarii (strain DSM 271 / SK 413): purH, Bifunctional purine biosynthesis protein PurH (B4S3H9; by sequence model)
- Proteus mirabilis (strain HI4320): purH, Bifunctional purine biosynthesis protein PurH (B4EYT2; by sequence model)
- Pseudoalteromonas translucida (strain TAC 125): purH, Bifunctional purine biosynthesis protein PurH (Q3IIC3; by sequence model)
- Pseudomonas aeruginosa (strain ATCC 15692 / DSM 22644 / CIP 104116 / JCM 14847 / LMG 12228 / 1C / PRS 101 / PAO1): purH, Bifunctional purine biosynthesis protein PurH (Q9HUV9; by sequence model)
- Pseudomonas aeruginosa (strain LESB58): purH, Bifunctional purine biosynthesis protein PurH (B7V1R6; by sequence model)
- Pseudomonas aeruginosa (strain UCBPP-PA14): purH, Bifunctional purine biosynthesis protein PurH (Q02FG6; by sequence model)
- Pseudomonas entomophila (strain DSM 28517 / CCUG 61470 / CECT 7985 / L48): purH, Bifunctional purine biosynthesis protein PurH (Q1I4C1; by sequence model)
- Pseudomonas fluorescens (strain ATCC BAA-477 / NRRL B-23932 / Pf-5): purH, Bifunctional purine biosynthesis protein PurH (Q4KIX5; by sequence model)
- Pseudomonas fluorescens (strain SBW25): purH, Bifunctional purine biosynthesis protein PurH (C3K6E0; by sequence model)
- Pseudomonas paraeruginosa (strain DSM 24068 / PA7) (Pseudomonas aeruginosa (strain PA7)): purH, Bifunctional purine biosynthesis protein PurH (A6VCW0; by sequence model)
- Pseudomonas putida (strain ATCC 47054 / DSM 6125 / CFBP 8728 / NCIMB 11950 / KT2440): purH, Bifunctional purine biosynthesis protein PurH (Q88DK3; by sequence model)
- Pseudomonas putida (strain ATCC 700007 / DSM 6899 / JCM 31910 / BCRC 17059 / LMG 24140 / F1): purH, Bifunctional purine biosynthesis protein PurH (A5W9K7; by sequence model)
- Pseudomonas putida (strain GB-1): purH, Bifunctional purine biosynthesis protein PurH (B0KJZ6; by sequence model)
- Pseudomonas putida (strain W619): purH, Bifunctional purine biosynthesis protein PurH (B1J5T3; by sequence model)
- Pseudomonas syringae pv. tomato (strain ATCC BAA-871 / DC3000): purH, Bifunctional purine biosynthesis protein PurH (Q87VR9; by sequence model)
- Psychrobacter arcticus (strain DSM 17307 / VKM B-2377 / 273-4): purH, Bifunctional purine biosynthesis protein PurH (Q4FRN8; by sequence model)
- Psychrobacter cryohalolentis (strain ATCC BAA-1226 / DSM 17306 / VKM B-2378 / K5): purH, Bifunctional purine biosynthesis protein PurH (Q1QA75; by sequence model)
- Psychrobacter sp. (strain PRwf-1): purH, Bifunctional purine biosynthesis protein PurH (A5WFX4; by sequence model)
- Psychromonas ingrahamii (strain DSM 17664 / CCUG 51855 / 37): purH, Bifunctional purine biosynthesis protein PurH (A1SZJ2; by sequence model)
- Ralstonia nicotianae (strain ATCC BAA-1114 / GMI1000) (Ralstonia solanacearum): purH, Bifunctional purine biosynthesis protein PurH (Q8Y232; by sequence model)
- Ralstonia pickettii (strain 12J): purH, Bifunctional purine biosynthesis protein PurH (B2UFL5; by sequence model)
- Rattus norvegicus (Rat): Atic, Bifunctional purine biosynthesis protein ATIC (O35567; physiological direction left-to-right; by similarity)
- Rhizobium etli (strain ATCC 51251 / DSM 11541 / JCM 21823 / NBRC 15573 / CFN 42): purH, Bifunctional purine biosynthesis protein PurH (Q2K2T6; by sequence model)
- Rhizobium etli (strain CIAT 652): purH, Bifunctional purine biosynthesis protein PurH (B3PS36; by sequence model)
- Rhizobium johnstonii (strain DSM 114642 / LMG 32736 / 3841) (Rhizobium leguminosarum bv. viciae): purH, Bifunctional purine biosynthesis protein PurH (Q1MA35; by sequence model)
- Rhizobium leguminosarum bv. trifolii (strain WSM2304): purH, Bifunctional purine biosynthesis protein PurH (B5ZV31; by sequence model)
- Rhizobium meliloti (strain 1021) (Ensifer meliloti) (Sinorhizobium meliloti): purH, Bifunctional purine biosynthesis protein PurH (Q92KX6; by sequence model)
- Rhizobium rhizogenes (strain K84 / ATCC BAA-868) (Agrobacterium radiobacter): purH, Bifunctional purine biosynthesis protein PurH (B9JEU9; by sequence model)
- Rhodopirellula baltica (strain DSM 10527 / NCIMB 13988 / SH1): purH, Bifunctional purine biosynthesis protein PurH (Q7UKJ8; by sequence model)
- Rhodospirillum rubrum (strain ATCC 11170 / ATH 1.1.1 / DSM 467 / LMG 4362 / NCIMB 8255 / S1): purH, Bifunctional purine biosynthesis protein PurH (Q2RN46; by sequence model)
- Rippkaea orientalis (strain PCC 8801 / RF-1) (Cyanothece sp. (strain PCC 8801)): purH, Bifunctional purine biosynthesis protein PurH (B7K3N8; by sequence model)
- Roseobacter denitrificans (strain ATCC 33942 / OCh 114) (Erythrobacter sp. (strain OCh 114)) (Roseobacter denitrificans): purH, Bifunctional purine biosynthesis protein PurH (Q16CE0; by sequence model)
- Ruegeria pomeroyi (strain ATCC 700808 / DSM 15171 / DSS-3) (Silicibacter pomeroyi): purH, Bifunctional purine biosynthesis protein PurH (Q5LN38; by sequence model)
- Ruegeria sp. (strain TM1040) (Silicibacter sp.): purH, Bifunctional purine biosynthesis protein PurH (Q1GKJ2; by sequence model)
- Ruminiclostridium cellulolyticum (strain ATCC 35319 / DSM 5812 / JCM 6584 / H10) (Clostridium cellulolyticum): purH, Bifunctional purine biosynthesis protein PurH (B8I490; by sequence model)
- Salmonella agona (strain SL483): purH, Bifunctional purine biosynthesis protein PurH (B5F1I9; by sequence model)
- Salmonella arizonae (strain ATCC BAA-731 / CDC346-86 / RSK2980): purH, Bifunctional purine biosynthesis protein PurH (A9MHC3; by sequence model)
- Salmonella dublin (strain CT_02021853): purH, Bifunctional purine biosynthesis protein PurH (B5FQM1; by sequence model)
- Salmonella enteritidis PT4 (strain P125109): purH, Bifunctional purine biosynthesis protein PurH (B5QYG1; by sequence model)
- Salmonella gallinarum (strain 287/91 / NCTC 13346): purH, Bifunctional purine biosynthesis protein PurH (B5RFH8; by sequence model)
- Salmonella heidelberg (strain SL476): purH, Bifunctional purine biosynthesis protein PurH (B4TDF3; by sequence model)
- Salmonella newport (strain SL254): purH, Bifunctional purine biosynthesis protein PurH (B4T108; by sequence model)
- Salmonella paratyphi A (strain AKU_12601): purH, Bifunctional purine biosynthesis protein PurH (B5BJS5; by sequence model)
- Salmonella paratyphi A (strain ATCC 9150 / SARB42): purH, Bifunctional purine biosynthesis protein PurH (Q5PKA9; by sequence model)
- Salmonella paratyphi B (strain ATCC BAA-1250 / SPB7): purH, Bifunctional purine biosynthesis protein PurH (A9N0L8; by sequence model)
- Salmonella paratyphi C (strain RKS4594): purH, Bifunctional purine biosynthesis protein PurH (C0Q2T8; by sequence model)
- Salmonella schwarzengrund (strain CVM19633): purH, Bifunctional purine biosynthesis protein PurH (B4TQL6; by sequence model)
- Salmonella typhi: purH, Bifunctional purine biosynthesis protein PurH (Q8Z335; by sequence model)
- Salmonella typhimurium (strain LT2 / SGSC1412 / ATCC 700720): purH, Bifunctional purine biosynthesis protein PurH (P26978; by sequence model)
- Schizosaccharomyces pombe (strain 972 / ATCC 24843) (Fission yeast): ade10, Bifunctional purine biosynthesis protein ade10 (O74928; by similarity)
- Serratia proteamaculans (strain 568): purH, Bifunctional purine biosynthesis protein PurH (A8G8G3; by sequence model)
- Shewanella amazonensis (strain ATCC BAA-1098 / SB2B): purH, Bifunctional purine biosynthesis protein PurH (A1S2J9; by sequence model)
- Shewanella denitrificans (strain OS217 / ATCC BAA-1090 / DSM 15013): purH, Bifunctional purine biosynthesis protein PurH (Q12IP4; by sequence model)
- Shewanella frigidimarina (strain NCIMB 400): purH, Bifunctional purine biosynthesis protein PurH (Q088G0; by sequence model)
- Shewanella halifaxensis (strain HAW-EB4): purH, Bifunctional purine biosynthesis protein PurH (B0TR91; by sequence model)
- Shewanella loihica (strain ATCC BAA-1088 / PV-4): purH, Bifunctional purine biosynthesis protein PurH (A3QII0; by sequence model)
- Shewanella oneidensis (strain ATCC 700550 / JCM 31522 / CIP 106686 / LMG 19005 / NCIMB 14063 / MR-1): purH, Bifunctional purine biosynthesis protein PurH (Q8EJM1; by sequence model)
- Shewanella pealeana (strain ATCC 700345 / ANG-SQ1): purH, Bifunctional purine biosynthesis protein PurH (A8GZM3; by sequence model)
- Shewanella piezotolerans (strain WP3 / JCM 13877): purH, Bifunctional purine biosynthesis protein PurH (B8CTW4; by sequence model)
- Shewanella sediminis (strain HAW-EB3): purH, Bifunctional purine biosynthesis protein PurH (A8FQD4; by sequence model)
- Shewanella woodyi (strain ATCC 51908 / MS32): purH, Bifunctional purine biosynthesis protein PurH (B1KNA0; by sequence model)
- Shigella boydii serotype 18 (strain CDC 3083-94 / BS512): purH, Bifunctional purine biosynthesis protein PurH (B2TWJ3; by sequence model)
- Shigella boydii serotype 4 (strain Sb227): purH, Bifunctional purine biosynthesis protein PurH (Q31TZ1; by sequence model)
- Shigella dysenteriae serotype 1 (strain Sd197): purH, Bifunctional purine biosynthesis protein PurH (Q32AH9; by sequence model)
- Shigella flexneri: purH, Bifunctional purine biosynthesis protein PurH (Q83IR9; by sequence model)
- Shigella flexneri serotype 5b (strain 8401): purH, Bifunctional purine biosynthesis protein PurH (Q0SXZ4; by sequence model)
- Shigella sonnei (strain Ss046): purH, Bifunctional purine biosynthesis protein PurH (Q3YUX8; by sequence model)
- Shouchella clausii (strain KSM-K16) (Alkalihalobacillus clausii): purH, Bifunctional purine biosynthesis protein PurH (Q5WJ82; by sequence model)
- Sinorhizobium fredii (strain NBRC 101917 / NGR234): purH, Bifunctional purine biosynthesis protein PurH (C3MAR5; by sequence model)
- Sinorhizobium medicae (strain WSM419) (Ensifer medicae): purH, Bifunctional purine biosynthesis protein PurH (A6UED3; by sequence model)
- Sodalis glossinidius (strain morsitans): purH, Bifunctional purine biosynthesis protein PurH (Q2NWQ7; by sequence model)
- Sorangium cellulosum (strain So ce56) (Polyangium cellulosum (strain So ce56)): purH, Bifunctional purine biosynthesis protein PurH (A9GIT1; by sequence model)
- Staphylococcus aureus (strain COL): purH, Bifunctional purine biosynthesis protein PurH (Q5HH11; by sequence model)
- Staphylococcus aureus (strain JH1): purH, Bifunctional purine biosynthesis protein PurH (A6U0P1; by sequence model)
- Staphylococcus aureus (strain JH9): purH, Bifunctional purine biosynthesis protein PurH (A5IRW0; by sequence model)
- Staphylococcus aureus (strain MRSA252): purH, Bifunctional purine biosynthesis protein PurH (Q6GI11; by sequence model)
- Staphylococcus aureus (strain MSSA476): purH, Bifunctional purine biosynthesis protein PurH (Q6GAE0; by sequence model)
- Staphylococcus aureus (strain MW2): purH, Bifunctional purine biosynthesis protein PurH (Q8NX88; by sequence model)
- Staphylococcus aureus (strain Mu50 / ATCC 700699): purH, Bifunctional purine biosynthesis protein PurH (P67543; by sequence model)
- Staphylococcus aureus (strain N315): purH, Bifunctional purine biosynthesis protein PurH (P67544; by sequence model)
- Staphylococcus aureus (strain NCTC 8325 / PS 47): purH, Bifunctional purine biosynthesis protein PurH (Q2FZI6; by sequence model)
- Staphylococcus aureus (strain Newman): purH, Bifunctional purine biosynthesis protein PurH (A6QFT1; by sequence model)
- Staphylococcus aureus (strain USA300): purH, Bifunctional purine biosynthesis protein PurH (Q2FI05; by sequence model)
- Staphylococcus aureus (strain bovine RF122 / ET3-1): purH, Bifunctional purine biosynthesis protein PurH (Q2YX50; by sequence model)
- Staphylococcus carnosus (strain TM300): purH, Bifunctional purine biosynthesis protein PurH (B9DQ42; by sequence model)
- Staphylococcus epidermidis (strain ATCC 12228 / FDA PCI 1200): purH, Bifunctional purine biosynthesis protein PurH (Q8CT27; by sequence model)
- Staphylococcus epidermidis (strain ATCC 35984 / DSM 28319 / BCRC 17069 / CCUG 31568 / BM 3577 / RP62A): purH, Bifunctional purine biosynthesis protein PurH (Q5HQ97; by sequence model)
- Staphylococcus haemolyticus (strain JCSC1435): purH, Bifunctional purine biosynthesis protein PurH (Q4L582; by sequence model)
- Staphylococcus saprophyticus subsp. saprophyticus (strain ATCC 15305 / DSM 20229 / NCIMB 8711 / NCTC 7292 / S-41): purH, Bifunctional purine biosynthesis protein PurH (Q49WJ7; by sequence model)
- Stenotrophomonas maltophilia (strain K279a): purH, Bifunctional purine biosynthesis protein PurH (B2FJP9; by sequence model)
- Stenotrophomonas maltophilia (strain R551-3): purH, Bifunctional purine biosynthesis protein PurH (B4SL92; by sequence model)
- Streptococcus agalactiae serotype III (strain NEM316): purH, Bifunctional purine biosynthesis protein PurH (P67545; by sequence model)
- Streptococcus agalactiae serotype Ia (strain ATCC 27591 / A909 / CDC SS700): purH, Bifunctional purine biosynthesis protein PurH (Q3K3Z7; by sequence model)
- Streptococcus agalactiae serotype V (strain ATCC BAA-611 / 2603 V/R): purH, Bifunctional purine biosynthesis protein PurH (P67546; by sequence model)
- Streptococcus equi subsp. equi (strain 4047): purH, Bifunctional purine biosynthesis protein PurH (C0MB61; by sequence model)
- Streptococcus equi subsp. zooepidemicus (strain H70): purH, Bifunctional purine biosynthesis protein PurH (C0MC89; by sequence model)
- Streptococcus gordonii (strain Challis / ATCC 35105 / BCRC 15272 / CH1 / DL1 / V288): purH, Bifunctional purine biosynthesis protein PurH (A8AUA2; by sequence model)
- Streptococcus mutans serotype c (strain ATCC 700610 / UA159): purH, Bifunctional purine biosynthesis protein PurH (Q8DWK8; by sequence model)
- Streptococcus pneumoniae (strain 70585): purH, Bifunctional purine biosynthesis protein PurH (C1C9V4; by sequence model)
- Streptococcus pneumoniae (strain ATCC 700669 / Spain 23F-1): purH, Bifunctional purine biosynthesis protein PurH (B8ZJN3; by sequence model)
- Streptococcus pneumoniae (strain ATCC BAA-255 / R6): purH, Bifunctional purine biosynthesis protein PurH (Q8DRM1; by sequence model)
- Streptococcus pneumoniae (strain Hungary19A-6): purH, Bifunctional purine biosynthesis protein PurH (B1I7V8; by sequence model)
- Streptococcus pneumoniae (strain JJA): purH, Bifunctional purine biosynthesis protein PurH (C1CBM7; by sequence model)
- Streptococcus pneumoniae (strain P1031): purH, Bifunctional purine biosynthesis protein PurH (C1CHW2; by sequence model)
- Streptococcus pneumoniae (strain Taiwan19F-14): purH, Bifunctional purine biosynthesis protein PurH (C1CNS9; by sequence model)
- Streptococcus pneumoniae serotype 19F (strain G54): purH, Bifunctional purine biosynthesis protein PurH (B5E5J9; by sequence model)
- Streptococcus pneumoniae serotype 2 (strain D39 / NCTC 7466): purH, Bifunctional purine biosynthesis protein PurH (Q04N19; by sequence model)
- Streptococcus pneumoniae serotype 4 (strain ATCC BAA-334 / TIGR4): purH, Bifunctional purine biosynthesis protein PurH (Q97T99; by sequence model)
- Streptococcus pyogenes serotype M12 (strain MGAS2096): purH, Bifunctional purine biosynthesis protein PurH (Q1JE78; by sequence model)
- Streptococcus pyogenes serotype M12 (strain MGAS9429): purH, Bifunctional purine biosynthesis protein PurH (Q1JP34; by sequence model)
- Streptococcus pyogenes serotype M18 (strain MGAS8232): purH, Bifunctional purine biosynthesis protein PurH (Q8P310; by sequence model)
- Streptococcus pyogenes serotype M2 (strain MGAS10270): purH, Bifunctional purine biosynthesis protein PurH (Q1JJ80; by sequence model)
- Streptococcus pyogenes serotype M28 (strain MGAS6180): purH, Bifunctional purine biosynthesis protein PurH (Q48VY9; by sequence model)
- Streptococcus pyogenes serotype M3 (strain ATCC BAA-595 / MGAS315): purH, Bifunctional purine biosynthesis protein PurH (P0DD60; by sequence model)
- Streptococcus pyogenes serotype M3 (strain SSI-1): purH, Bifunctional purine biosynthesis protein PurH (P0DD61; by sequence model)
- Streptococcus pyogenes serotype M4 (strain MGAS10750): purH, Bifunctional purine biosynthesis protein PurH (Q1J934; by sequence model)
- Streptococcus pyogenes serotype M49 (strain NZ131): purH, Bifunctional purine biosynthesis protein PurH (B5XJ20; by sequence model)
- Streptococcus pyogenes serotype M6 (strain ATCC BAA-946 / MGAS10394): purH, Bifunctional purine biosynthesis protein PurH (Q5XEF2; by sequence model)
- Streptococcus suis: purH, Bifunctional purine biosynthesis protein PurH (Q9F1T4; by sequence model)
- Streptococcus suis (strain 05ZYH33): purH, Bifunctional purine biosynthesis protein PurH (A4VSB5; by sequence model)
- Streptococcus suis (strain 98HAH33): purH, Bifunctional purine biosynthesis protein PurH (A4VYK5; by sequence model)
- Streptococcus thermophilus (strain ATCC BAA-491 / LMD-9): purH, Bifunctional purine biosynthesis protein PurH (Q03MZ6; by sequence model)
- Streptococcus uberis (strain ATCC BAA-854 / 0140J): purH, Bifunctional purine biosynthesis protein PurH (B9DSR6; by sequence model)
- Streptomyces coelicolor (strain ATCC BAA-471 / A3(2) / M145): purH, Bifunctional purine biosynthesis protein PurH (Q9KY50; by sequence model)
- Stutzerimonas stutzeri (strain A1501) (Pseudomonas stutzeri): purH, Bifunctional purine biosynthesis protein PurH (A4VPK9; by sequence model)
- Symbiobacterium thermophilum (strain DSM 24528 / JCM 14929 / IAM 14863 / T): purH, Bifunctional purine biosynthesis protein PurH (Q67KG3; by sequence model)
- Synechococcus elongatus (strain ATCC 33912 / PCC 7942 / FACHB-805) (Anacystis nidulans R2): purH, Bifunctional purine biosynthesis protein PurH (Q31R91; by sequence model)
- Synechococcus sp. (strain CC9311): purH, Bifunctional purine biosynthesis protein PurH (Q0IDE8; by sequence model)
- Synechococcus sp. (strain CC9605): purH, Bifunctional purine biosynthesis protein PurH (Q3AN13; by sequence model)
- Synechococcus sp. (strain CC9902): purH, Bifunctional purine biosynthesis protein PurH (Q3B083; by sequence model)
- Synechococcus sp. (strain WH7803): purH, Bifunctional purine biosynthesis protein PurH (A5GIF4; by sequence model)
- Synechocystis sp. (strain ATCC 27184 / PCC 6803 / Kazusa): purH, Bifunctional purine biosynthesis protein PurH (P74741; by sequence model)
- Syntrophomonas wolfei subsp. wolfei (strain DSM 2245B / Goettingen): purH, Bifunctional purine biosynthesis protein PurH (Q0AW31; by sequence model)
- Syntrophotalea carbinolica (strain DSM 2380 / NBRC 103641 / GraBd1) (Pelobacter carbinolicus): purH, Bifunctional purine biosynthesis protein PurH (Q3A2D6; by sequence model)
- Thermoanaerobacter pseudethanolicus (strain ATCC 33223 / 39E) (Clostridium thermohydrosulfuricum): purH, Bifunctional purine biosynthesis protein PurH (B0KBQ1; by sequence model)
- Thermoanaerobacter sp. (strain X514): purH, Bifunctional purine biosynthesis protein PurH (B0K3Q8; by sequence model)
- Thermodesulfovibrio yellowstonii (strain ATCC 51303 / DSM 11347 / YP87): purH, Bifunctional purine biosynthesis protein PurH (B5YLE5; by sequence model)
- Thermosynechococcus vestitus (strain NIES-2133 / IAM M-273 / BP-1): purH, Bifunctional purine biosynthesis protein PurH (Q8DIN5; by sequence model)
- Thermotoga maritima (strain ATCC 43589 / DSM 3109 / JCM 10099 / NBRC 100826 / MSB8): purH, Bifunctional purine biosynthesis protein PurH (Q9X0X6; by sequence model)
- Tolumonas auensis (strain DSM 9187 / NBRC 110442 / TA 4): purH, Bifunctional purine biosynthesis protein PurH (C4LA41; by sequence model)
- Trichlorobacter lovleyi (strain ATCC BAA-1151 / DSM 17278 / SZ) (Geobacter lovleyi): purH, Bifunctional purine biosynthesis protein PurH (B3E7F6; by sequence model)
- Trichodesmium erythraeum (strain IMS101): purH, Bifunctional purine biosynthesis protein PurH (Q116T4; by sequence model)
- Trichormus variabilis (strain ATCC 29413 / PCC 7937) (Anabaena variabilis): purH, Bifunctional purine biosynthesis protein PurH (Q3M6G3; by sequence model)
- Variovorax paradoxus (strain S110): purH, Bifunctional purine biosynthesis protein PurH (C5CL84; by sequence model)
- Vibrio atlanticus (strain LGP32) (Vibrio splendidus (strain Mel32)): purH, Bifunctional purine biosynthesis protein PurH (B7VM57; by sequence model)
- Vibrio campbellii (strain ATCC BAA-1116): purH, Bifunctional purine biosynthesis protein PurH (A7MXG0; by sequence model)
- Vibrio cholerae serotype O1 (strain ATCC 39315 / El Tor Inaba N16961): purH, Bifunctional purine biosynthesis protein PurH (Q9KV80; by sequence model)
- Vibrio cholerae serotype O1 (strain ATCC 39541 / Classical Ogawa 395 / O395): purH, Bifunctional purine biosynthesis protein PurH (A5F3U8; by sequence model)
- Vibrio cholerae serotype O1 (strain M66-2): purH, Bifunctional purine biosynthesis protein PurH (C3LQN2; by sequence model)
- Vibrio parahaemolyticus serotype O3:K6 (strain RIMD 2210633): purH, Bifunctional purine biosynthesis protein PurH (Q87KT0; by sequence model)
- Vibrio vulnificus (strain CMCP6): purH, Bifunctional purine biosynthesis protein PurH (Q8DD06; by sequence model)
- Vibrio vulnificus (strain YJ016): purH, Bifunctional purine biosynthesis protein PurH (Q7MGT5; by sequence model)
- Wigglesworthia glossinidia brevipalpis: purH, Bifunctional purine biosynthesis protein PurH (Q8D244; by sequence model)
- Xanthomonas campestris pv. campestris (strain 8004): purH, Bifunctional purine biosynthesis protein PurH (Q4UZD2; by sequence model)
- Xanthomonas campestris pv. campestris (strain ATCC 33913 / DSM 3586 / NCPPB 528 / LMG 568 / P 25): purH, Bifunctional purine biosynthesis protein PurH (Q8PD47; by sequence model)
- Xanthomonas campestris pv. campestris (strain B100): purH, Bifunctional purine biosynthesis protein PurH (B0RN27; by sequence model)
- Xanthomonas citri pv. citri (strain 306): purH, Bifunctional purine biosynthesis protein PurH (Q8PQ19; by sequence model)
- Xanthomonas euvesicatoria pv. vesicatoria (strain 85-10) (Xanthomonas campestris pv. vesicatoria): purH, Bifunctional purine biosynthesis protein PurH (Q3BY85; by sequence model)
- Xanthomonas oryzae pv. oryzae (strain KACC10331 / KXO85): purH, Bifunctional purine biosynthesis protein PurH (Q5H5H7; by sequence model)
- Xanthomonas oryzae pv. oryzae (strain MAFF 311018): purH, Bifunctional purine biosynthesis protein PurH (Q2P866; by sequence model)
- Xanthomonas oryzae pv. oryzae (strain PXO99A): purH, Bifunctional purine biosynthesis protein PurH (B2SRB2; by sequence model)
- Xylella fastidiosa (strain 9a5c): purH, Bifunctional purine biosynthesis protein PurH (Q9PC10; by sequence model)
- Xylella fastidiosa (strain M12): purH, Bifunctional purine biosynthesis protein PurH (B0U7A0; by sequence model)
- Xylella fastidiosa (strain M23): purH, Bifunctional purine biosynthesis protein PurH (B2I4L7; by sequence model)
- Xylella fastidiosa (strain Temecula1 / ATCC 700964): purH, Bifunctional purine biosynthesis protein PurH (Q87D58; by sequence model)
- Yersinia enterocolitica serotype O:8 / biotype 1B (strain NCTC 13174 / 8081): purH, Bifunctional purine biosynthesis protein PurH (A1JIJ7; by sequence model)
- Yersinia pestis: purH, Bifunctional purine biosynthesis protein PurH (Q8ZAR3; by sequence model)
- Yersinia pestis (strain Pestoides F): purH, Bifunctional purine biosynthesis protein PurH (A4TS14; by sequence model)
- Yersinia pestis bv. Antiqua (strain Angola): purH, Bifunctional purine biosynthesis protein PurH (A9R8E1; by sequence model)
- Yersinia pestis bv. Antiqua (strain Antiqua): purH, Bifunctional purine biosynthesis protein PurH (Q1C1V9; by sequence model)
- Yersinia pestis bv. Antiqua (strain Nepal516): purH, Bifunctional purine biosynthesis protein PurH (Q1CN60; by sequence model)
- Yersinia pseudotuberculosis serotype I (strain IP32953): purH, Bifunctional purine biosynthesis protein PurH (Q66FN5; by sequence model)
- Yersinia pseudotuberculosis serotype IB (strain PB1/+): purH, Bifunctional purine biosynthesis protein PurH (B2K130; by sequence model)
- Yersinia pseudotuberculosis serotype O:1b (strain IP 31758): purH, Bifunctional purine biosynthesis protein PurH (A7FNG6; by sequence model)
- Yersinia pseudotuberculosis serotype O:3 (strain YPIII): purH, Bifunctional purine biosynthesis protein PurH (B1JJL6; by sequence model)

Literature: PMID:8567683, PMID:13672969, PMID:10985775
